Decreased Brain Levels of Vitamin B12 in Aging, Autism and Schizophrenia
Decreased Brain Levels of Vitamin B12 in Aging, Autism and Schizophrenia. Yiting Zhang, et al. PLoS One. 2016;11(1):e0146797. PMC4723262, F1

Endocytosis brings TC-bound Cbl species to lysosomes where axial ligands are removed by MMACHC and MeCbl or AdoCbl are subsequently formed by SAM and ATP-dependent pathways, respectively. MeCbl is a required cofactor for methionine synthase, whose activity supports a large number of methylation reactions, including DNA methylation, as well as dopamine-stimulated phospholipid methylation, carried out by the D4 dopamine receptor (D4R). AdoCbl supports MMACoA mutase in mitochondria. Cysteine, which is rate-limiting for GSH synthesis, can be provided either by cellular uptake via the cysteine/glutamate transporter EAAT3 (excitatory amino acid transporter 3) or by transsulfuration of HCY via cystathionine. The latter pathway is restricted in human brain, increasing the importance of growth factor-dependent cysteine uptake by EAAT3.
